Candidate Homo sapiens genes, from OCR of the figure and alias matching: CDA, DCTD, DCK, RRM1
Candidate Mus musculus genes, from OCR of the figure and alias matching: Cda, Dctd, Dck, da, Rrm1

Caption: GEM (2’,2’-difluorodeoxycytidine, dFdC) crosses the cell membrane and is continuously phosphorylated by the phosphorylation rate-limiting enzyme deoxycytidine kinase (dCK) to form GEM monophosphate (dFdCMP), GEM diphosphate (dFdCDP), and GEM triphosphate (dFdCTP). As a substrate for DNA polymerase, dFdCTP competes with deoxycytidine triphosphate (dCTP), a raw material for DNA synthesis. DNA polymerase stochastically incorporates dFdCTP into DNA during replication, which terminates DNA strand elongation and ultimately leads to apoptosis. Two active metabolites, dFdCDP and dFdCTP, can inhibit ribonucleotide reductase (RR). RR is the rate-limiting enzyme (RRM1 and RRM2) in the DNA synthesis pathway and is mainly responsible for converting ribonucleotides into deoxyribonucleoside triphosphates (dNTPs), which are essential for DNA assembly and repair. In addition, dFdCDP and dFdCTP can inhibit cytidine deaminase (CDA) or deoxycytidylate deaminase (DCTD), which can inactivate dFdCMP.
Paper: A new era: tumor microenvironment in chemoresistance of pancreatic cancer. Xueping Zhao, et al. J Cancer Sci Clin Ther. ;6(1):61-86. PMC8856628, F1
Pathway figure: Mechanism of action of GEM in PDAC treatment
